# ATP-dependent RNA helicase MRH4, mitochondrial
KEGG ortholog K17678
Symbol: MRH4
EC: 5.6.2.7

Functional classification
- KEGG Orthology (KO) > Brite Hierarchies > Protein families: genetic information processing > Mitochondrial biogenesis
- Enzymes > 5. Isomerases > 5.6  Isomerases altering macromolecular conformation > 5.6.2  Enzymes altering nucleic acid conformation > 5.6.2.7  DEAD-box RNA helicase
- Mitochondrial biogenesis > Mitochondrial DNA transcription, translation, and replication factors > Mitochondrial DNA replication factors > Mitochondrial DNA maintenance factors

Genes in model organisms
- Saccharomyces cerevisiae (budding yeast): MRH4

Cross-references
- COG: COG0513
- GO: 0003724

References
- Schmidt U et al. A novel mitochondrial DEAD box protein (Mrh4) required for maintenance of mtDNA in Saccharomyces cerevisiae. FEMS Yeast Res 2:267-76 (2002) doi:10.1111/j.1567-1364.2002.tb00094.x
